Reaction: 1-9,12-octadecadienoyl-2-octadecanoyl-sn-glycerol-3-phosphate (MNXM1093564) + ethanolamine (MNXM218) = Phosphatidylethanolamine(18:2(9Z,12Z)/18:0) (MNXM1093891) + H2O (WATER)
Not balanced or not checked.

The same reaction in each source database:
- BiGG: Ethanolamine + H+ + 1-9,12-octadecadienoyl-2-octadecanoyl-sn-glycerol-3-phosphate = H2O H2O + Phosphatidylethanolamine(18:2(9Z,12Z)/18:0)

Names: Phospholipase D (18:2(9Z,12Z)/18:0) (phosphatidylethanolamine)

Source identifiers: BiGG PLDPE_LNA_STC_c
MetaNetX MNXR162223
